Organism: Chlorobium phaeobacteroides BS1
Source: RegPrecise 3
Regulator type: RNA regulatory element
Size: 2 genes in 1 operons
Method: comparative genomics reconstruction; positions are relative to the first gene's start codon

Regulated operons:
- metY-metX. Element: TATCATCCAGAAAGG... at -98 (score 73.1). Genes: metY (Cphamn1_0819): O-acetylhomoserine sulfhydrylase (EC 2.5.1.49); metX (Cphamn1_0820): Homoserine O-acetyltransferase (EC 2.3.1.31).

Regulon: SAM regulon
Biological process: Methionine biosynthesis
Effector: S-adenosylmethionine
Regulator family: RF00162
Regulog: SAM - Chlorobiales
